Automatic matches of the figure's words to Homo sapiens gene names (unchecked): FGF2, SMAD2, ACTA2, FN1

Caption: (A) TGF-β1-induced Smad2/3 signaling is essential for EMT from RLE cells to myofibroblasts expressing αSMA, collagen 1, and fibronectin. TGF-β1-induced Ras activity is weak, and intrinsic DA-Raf is sufficient to suppress the ERK pathway by binding to activated Ras. (B) FGF2 stimulation (as well as FGF1 or HGF stimulation) or overexpression of the constitutively active Ras, Raf, or MEK intensifies the activity of the Ras—ERK pathway activated by TGF-β1. Intrinsic DA-Raf is not sufficient to overcome the strong Ras—ERK pathway activity. Activated ERK might interfere with the nuclear translocation of Smad2/3, which is required to induce EMT.
Paper: DA-Raf-Mediated Suppression of the Ras—ERK Pathway Is Essential for TGF-β1-Induced Epithelial—Mesenchymal Transition in Alveolar Epithelial Type 2 Cells. Haruko Watanabe-Takano, et al. PLoS One. 2015;10(5):e0127888. PMC4440819, F7
Pathway figure: DA-Raf-Mediated Suppression of the Ras—ERK Pathway Is Essential for TGFB1-Induced Epithelial—Mesenchymal Transition in Alveolar Epithelial Type 2 Cells
